perfluorooctane sulfonic acid (part 31 of 39)
Mus musculus, Comparative Toxicogenomics Database, MeSH C076994

- [perfluorooctane sulfonic acid co-treated with Cellulose] results in increased expression of SLC35D1 mRNA (PMID 36331819)
- [perfluorooctane sulfonic acid co-treated with Inulin] results in increased expression of SLC35D1 mRNA (PMID 36331819)
- [perfluorooctane sulfonic acid co-treated with Pectins] results in increased expression of SLC35D1 mRNA (PMID 36331819)
- [perfluorooctane sulfonic acid co-treated with Cellulose] results in increased expression of SLC35D2 mRNA (PMID 36331819)
- [perfluorooctane sulfonic acid co-treated with Inulin] results in increased expression of SLC35D2 mRNA (PMID 36331819)
- [perfluorooctane sulfonic acid co-treated with Pectins] results in increased expression of SLC35D2 mRNA (PMID 36331819)
- [perfluorooctane sulfonic acid co-treated with Cellulose] results in decreased expression of SLC35E1 mRNA (PMID 36331819)
- [perfluorooctane sulfonic acid co-treated with Inulin] results in decreased expression of SLC35E1 mRNA (PMID 36331819)
- [perfluorooctane sulfonic acid co-treated with Pectins] results in decreased expression of SLC35E1 mRNA (PMID 36331819)
- [perfluorooctane sulfonic acid co-treated with Cellulose] results in decreased expression of SLC35E2 mRNA (PMID 36331819)
- [perfluorooctane sulfonic acid co-treated with Cellulose] results in decreased expression of SLC35E3 mRNA (PMID 36331819)
- [perfluorooctane sulfonic acid co-treated with Inulin] results in increased expression of SLC35E3 mRNA (PMID 36331819)
- [Dietary Fats co-treated with perfluorooctane sulfonic acid] results in increased expression of SLC35F2 mRNA (PMID 33483757)
- [perfluorooctane sulfonic acid co-treated with Cellulose] results in increased expression of SLC35F2 mRNA (PMID 36331819)
- [perfluorooctane sulfonic acid co-treated with Inulin] results in increased expression of SLC35F2 mRNA (PMID 36331819)
- [perfluorooctane sulfonic acid co-treated with Pectins] results in increased expression of SLC35F2 mRNA (PMID 36331819)
- [perfluorooctane sulfonic acid co-treated with Cellulose] results in increased expression of SLC35F5 mRNA (PMID 36331819)
- [perfluorooctane sulfonic acid co-treated with Inulin] results in increased expression of SLC35F5 mRNA (PMID 36331819)
- [perfluorooctane sulfonic acid co-treated with Pectins] results in increased expression of SLC35F5 mRNA (PMID 36331819)
- [perfluorooctane sulfonic acid co-treated with Cellulose] results in increased expression of SLC37A1 mRNA (PMID 36331819)
- [perfluorooctane sulfonic acid co-treated with Cellulose] results in decreased expression of SLC37A3 mRNA (PMID 36331819)
- [perfluorooctane sulfonic acid co-treated with Pectins] results in decreased expression of SLC38A10 mRNA (PMID 36331819)
- [perfluorooctane sulfonic acid co-treated with Cellulose] results in decreased expression of SLC38A2 mRNA (PMID 36331819)
- [perfluorooctane sulfonic acid co-treated with Inulin] results in decreased expression of SLC38A2 mRNA (PMID 36331819)
- [perfluorooctane sulfonic acid co-treated with Pectins] results in decreased expression of SLC38A2 mRNA (PMID 36331819)
- [perfluorooctane sulfonic acid co-treated with Cellulose] results in decreased expression of SLC38A3 mRNA (PMID 36331819)
- [perfluorooctane sulfonic acid co-treated with Pectins] results in decreased expression of SLC38A9 mRNA (PMID 36331819)
- [perfluorooctane sulfonic acid co-treated with Inulin] results in decreased expression of SLC39A10 mRNA (PMID 36331819)
- [perfluorooctane sulfonic acid co-treated with Pectins] results in decreased expression of SLC39A10 mRNA (PMID 36331819)
- [perfluorooctane sulfonic acid co-treated with Cellulose] results in increased expression of SLC39A11 mRNA (PMID 36331819)
- [perfluorooctane sulfonic acid co-treated with Inulin] results in increased expression of SLC39A11 mRNA (PMID 36331819)
- [perfluorooctane sulfonic acid co-treated with Pectins] results in increased expression of SLC39A11 mRNA (PMID 36331819)
- [perfluorooctane sulfonic acid co-treated with Cellulose] results in decreased expression of SLC39A14 mRNA (PMID 36331819)
- [perfluorooctane sulfonic acid co-treated with Inulin] results in decreased expression of SLC39A14 mRNA (PMID 36331819)
- [perfluorooctane sulfonic acid co-treated with Pectins] results in decreased expression of SLC39A14 mRNA (PMID 36331819)
- [perfluorooctane sulfonic acid co-treated with Cellulose] results in increased expression of SLC39A4 mRNA (PMID 36331819)
- [perfluorooctane sulfonic acid co-treated with Inulin] results in increased expression of SLC39A4 mRNA (PMID 36331819)
- [perfluorooctane sulfonic acid co-treated with Pectins] results in increased expression of SLC39A4 mRNA (PMID 36331819)
- [perfluorooctane sulfonic acid co-treated with Cellulose] results in increased expression of SLC39A5 mRNA (PMID 36331819)
- [perfluorooctane sulfonic acid co-treated with Inulin] results in increased expression of SLC39A5 mRNA (PMID 36331819)
- [perfluorooctane sulfonic acid co-treated with Pectins] results in increased expression of SLC39A5 mRNA (PMID 36331819)
- [perfluorooctane sulfonic acid co-treated with Cellulose] results in decreased expression of SLC39A8 mRNA (PMID 36331819)
- [perfluorooctane sulfonic acid co-treated with Cellulose] results in decreased expression of SLC39A9 mRNA (PMID 36331819)
- [perfluorooctane sulfonic acid co-treated with Inulin] results in decreased expression of SLC39A9 mRNA (PMID 36331819)
- [perfluorooctane sulfonic acid co-treated with Inulin] results in decreased expression of SLC3A1 mRNA (PMID 36331819)
- [perfluorooctane sulfonic acid co-treated with Pectins] results in decreased expression of SLC3A1 mRNA (PMID 36331819)
- [perfluorooctane sulfonic acid co-treated with Cellulose] results in increased expression of SLC3A2 mRNA (PMID 36331819)
- [perfluorooctane sulfonic acid co-treated with Pectins] results in increased expression of SLC3A2 mRNA (PMID 36331819)
- [perfluorooctane sulfonic acid co-treated with Cellulose] results in decreased expression of SLC40A1 mRNA (PMID 36331819)
- [perfluorooctane sulfonic acid co-treated with Inulin] results in decreased expression of SLC40A1 mRNA (PMID 36331819)
- [perfluorooctane sulfonic acid co-treated with Inulin] results in decreased expression of SLC41A2 mRNA (PMID 36331819)
- [perfluorooctane sulfonic acid co-treated with Pectins] results in decreased expression of SLC41A2 mRNA (PMID 36331819)
- [perfluorooctane sulfonic acid co-treated with Inulin] results in decreased expression of SLC41A3 mRNA (PMID 36331819)
- [perfluorooctane sulfonic acid co-treated with Cellulose] results in decreased expression of SLC43A1 mRNA (PMID 36331819)
- [perfluorooctane sulfonic acid co-treated with Inulin] results in decreased expression of SLC43A3 mRNA (PMID 36331819)
- [perfluorooctane sulfonic acid co-treated with Inulin] results in increased expression of SLC44A1 mRNA (PMID 36331819)
- [perfluorooctane sulfonic acid co-treated with Pectins] results in increased expression of SLC44A1 mRNA (PMID 36331819)
- [perfluorooctane sulfonic acid co-treated with Cellulose] results in increased expression of SLC44A3 mRNA (PMID 36331819)
- [perfluorooctane sulfonic acid co-treated with Pectins] results in increased expression of SLC44A3 mRNA (PMID 36331819)
- [perfluorooctane sulfonic acid co-treated with Cellulose] results in decreased expression of SLC45A3 mRNA (PMID 36331819)
- [perfluorooctane sulfonic acid co-treated with Pectins] results in decreased expression of SLC45A3 mRNA (PMID 36331819)
- [perfluorooctane sulfonic acid co-treated with Inulin] results in increased expression of SLC47A1 mRNA (PMID 36331819)
- [perfluorooctane sulfonic acid co-treated with Cellulose] results in increased expression of SLC48A1 mRNA (PMID 36331819)
- [perfluorooctane sulfonic acid co-treated with Inulin] results in increased expression of SLC48A1 mRNA (PMID 36331819)
- [perfluorooctane sulfonic acid co-treated with Pectins] results in increased expression of SLC48A1 mRNA (PMID 36331819)
- [perfluorooctane sulfonic acid co-treated with Cellulose] results in increased expression of SLC49A3 mRNA (PMID 36331819)
- [perfluorooctane sulfonic acid co-treated with Inulin] results in increased expression of SLC49A3 mRNA (PMID 36331819)
- [perfluorooctane sulfonic acid co-treated with Pectins] results in decreased expression of SLC4A1AP mRNA (PMID 36331819)
- [perfluorooctane sulfonic acid co-treated with Inulin] results in decreased expression of SLC4A2 mRNA (PMID 36331819)
- [perfluorooctane sulfonic acid co-treated with Cellulose] results in decreased expression of SLC4A4 mRNA (PMID 36331819)
- [perfluorooctane sulfonic acid co-treated with Pectins] results in increased expression of SLC4A7 mRNA (PMID 36331819)
- [perfluorooctane sulfonic acid co-treated with Cellulose] results in decreased expression of SLC4A8 mRNA (PMID 36331819)
- [perfluorooctane sulfonic acid co-treated with Cellulose] results in increased expression of SLC52A2 mRNA (PMID 36331819)
- [perfluorooctane sulfonic acid co-treated with Inulin] results in increased expression of SLC52A2 mRNA (PMID 36331819)
- [perfluorooctane sulfonic acid co-treated with Pectins] results in increased expression of SLC52A2 mRNA (PMID 36331819)
- [perfluorooctane sulfonic acid co-treated with Inulin] results in decreased expression of SLC5A1 mRNA (PMID 36331819)
- [perfluorooctane sulfonic acid co-treated with Cellulose] results in increased expression of SLC5A6 mRNA (PMID 36331819)
- [perfluorooctane sulfonic acid co-treated with Pectins] results in increased expression of SLC5A6 mRNA (PMID 36331819)
- [perfluorooctane sulfonic acid co-treated with Cellulose] results in decreased expression of SLC66A2 mRNA (PMID 36331819)
- [perfluorooctane sulfonic acid co-treated with Pectins] results in decreased expression of SLC66A2 mRNA (PMID 36331819)
- [perfluorooctane sulfonic acid co-treated with Cellulose] results in decreased expression of SLC6A12 mRNA (PMID 36331819)
- [perfluorooctane sulfonic acid co-treated with Inulin] results in decreased expression of SLC6A12 mRNA (PMID 36331819)
- [perfluorooctane sulfonic acid co-treated with Cellulose] results in increased expression of SLC6A13 mRNA (PMID 36331819)
- [perfluorooctane sulfonic acid co-treated with Cellulose] results in increased expression of SLC6A16 mRNA (PMID 36331819)
- [perfluorooctane sulfonic acid co-treated with Inulin] results in increased expression of SLC6A16 mRNA (PMID 36331819)
- [perfluorooctane sulfonic acid co-treated with Pectins] results in increased expression of SLC6A16 mRNA (PMID 36331819)
- [perfluorooctane sulfonic acid co-treated with Inulin] results in increased expression of SLC6A19 mRNA (PMID 36331819)
- [perfluorooctane sulfonic acid co-treated with Pectins] results in increased expression of SLC6A19 mRNA (PMID 36331819)
- [perfluorooctane sulfonic acid co-treated with Inulin] results in increased expression of SLC6A21 mRNA (PMID 36331819)
- [perfluorooctane sulfonic acid co-treated with Pectins] results in decreased expression of SLC6A6 mRNA (PMID 36331819)
- [perfluorooctane sulfonic acid co-treated with Cellulose] results in increased expression of SLC6A8 mRNA (PMID 36331819)
- [perfluorooctane sulfonic acid co-treated with Pectins] results in increased expression of SLC6A8 mRNA (PMID 36331819)
- [Dietary Fats co-treated with perfluorooctane sulfonic acid] results in increased expression of SLC6A9 mRNA (PMID 33483757)
- [perfluorooctane sulfonic acid co-treated with Cellulose] results in increased expression of SLC6A9 mRNA (PMID 36331819)
- [perfluorooctane sulfonic acid co-treated with Inulin] results in increased expression of SLC6A9 mRNA (PMID 36331819)
- [perfluorooctane sulfonic acid co-treated with Cellulose] results in increased expression of SLC7A11 mRNA (PMID 36331819)
- [perfluorooctane sulfonic acid co-treated with Inulin] results in decreased expression of SLC7A11 mRNA (PMID 36331819)
- [perfluorooctane sulfonic acid co-treated with Cellulose] results in decreased expression of SLC7A2 mRNA (PMID 36331819)
- [perfluorooctane sulfonic acid co-treated with Inulin] results in decreased expression of SLC7A2 mRNA (PMID 36331819)
- [perfluorooctane sulfonic acid co-treated with Inulin] results in decreased expression of SLC7A4 mRNA (PMID 36331819)
- [perfluorooctane sulfonic acid co-treated with Inulin] results in decreased expression of SLC7A6 mRNA (PMID 36331819)
- [perfluorooctane sulfonic acid co-treated with Cellulose] results in decreased expression of SLC7A7 mRNA (PMID 36331819)
- [perfluorooctane sulfonic acid co-treated with Cellulose] results in increased expression of SLC7A8 mRNA (PMID 36331819)
- [perfluorooctane sulfonic acid co-treated with Cellulose] results in increased expression of SLC9A8 mRNA (PMID 36331819)
- [perfluorooctane sulfonic acid co-treated with Cellulose] results in decreased expression of SLCO1A1 mRNA (PMID 36331819)
- [perfluorooctane sulfonic acid co-treated with Pectins] results in decreased expression of SLCO1A1 mRNA (PMID 36331819)
- perfluorooctane sulfonic acid promotes the reaction [Dietary Fats results in decreased expression of SLCO1A1 mRNA] (PMID 32979393)
- [perfluorooctane sulfonic acid co-treated with Ethanol] results in increased expression of SLCO1A4 mRNA (PMID 40347464)
- [perfluorooctane sulfonic acid co-treated with Cellulose] results in decreased expression of SLCO1B2 mRNA (PMID 36331819)
- [perfluorooctane sulfonic acid co-treated with Ethanol] results in increased expression of SLCO1B2 mRNA (PMID 40347464)
- [perfluorooctane sulfonic acid co-treated with Cellulose] results in decreased expression of SLCO1C1 mRNA (PMID 36331819)
- [perfluorooctane sulfonic acid co-treated with Pectins] results in decreased expression of SLCO2A1 mRNA (PMID 36331819)
- [perfluorooctane sulfonic acid co-treated with Cellulose] results in decreased expression of SLCO2B1 mRNA (PMID 36331819)
- [perfluorooctane sulfonic acid co-treated with Cellulose] results in increased expression of SLFN2 mRNA (PMID 36331819)
- [perfluorooctane sulfonic acid co-treated with Pectins] results in decreased expression of SLFN8 mRNA (PMID 36331819)
- [perfluorooctane sulfonic acid co-treated with Inulin] results in increased expression of SLIRP mRNA (PMID 36331819)
- [perfluorooctane sulfonic acid co-treated with Cellulose] results in decreased expression of SLK mRNA (PMID 36331819)
- [perfluorooctane sulfonic acid co-treated with Cellulose] results in increased expression of SLPI mRNA (PMID 36331819)
- [perfluorooctane sulfonic acid co-treated with Cellulose] results in decreased expression of SLTM mRNA (PMID 36331819)
- [perfluorooctane sulfonic acid co-treated with Cellulose] results in decreased expression of SLU7 mRNA (PMID 36331819)
- [perfluorooctane sulfonic acid co-treated with Cellulose] results in increased expression of SLX9 mRNA (PMID 36331819)
- [perfluorooctane sulfonic acid co-treated with Inulin] results in increased expression of SLX9 mRNA (PMID 36331819)
- [perfluorooctane sulfonic acid co-treated with Cellulose] results in decreased expression of SMAD4 mRNA (PMID 36331819)
- [perfluorooctane sulfonic acid co-treated with Cellulose] results in decreased expression of SMAD5 mRNA (PMID 36331819)
- [perfluorooctane sulfonic acid co-treated with Cellulose] results in decreased expression of SMAD7 mRNA (PMID 36331819)
- [perfluorooctane sulfonic acid co-treated with Inulin] results in decreased expression of SMAD7 mRNA (PMID 36331819)
- [perfluorooctane sulfonic acid co-treated with Cellulose] results in decreased expression of SMAD9 mRNA (PMID 36331819)
- [perfluorooctane sulfonic acid co-treated with Inulin] results in decreased expression of SMAD9 mRNA (PMID 36331819)
- [perfluorooctane sulfonic acid co-treated with Cellulose] results in decreased expression of SMAGP mRNA (PMID 36331819)
- [perfluorooctane sulfonic acid co-treated with Inulin] results in decreased expression of SMAGP mRNA (PMID 36331819)
- [perfluorooctane sulfonic acid co-treated with Pectins] results in decreased expression of SMAGP mRNA (PMID 36331819)
- [perfluorooctane sulfonic acid co-treated with Pectins] results in decreased expression of SMAP2 mRNA (PMID 36331819)
- [perfluorooctane sulfonic acid co-treated with Cellulose] results in increased expression of SMARCB1 mRNA (PMID 36331819)
- [perfluorooctane sulfonic acid co-treated with Cellulose] results in decreased expression of SMARCC2 mRNA (PMID 36331819)
- [perfluorooctane sulfonic acid co-treated with Cellulose] results in decreased expression of SMARCD2 mRNA (PMID 36331819)
- [perfluorooctane sulfonic acid co-treated with Inulin] results in decreased expression of SMARCD3 mRNA (PMID 36331819)
- [perfluorooctane sulfonic acid co-treated with Cellulose] results in decreased expression of SMC3 mRNA (PMID 36331819)
- [perfluorooctane sulfonic acid co-treated with Pectins] results in decreased expression of SMC3 mRNA (PMID 36331819)
- [perfluorooctane sulfonic acid co-treated with Inulin] results in increased expression of SMCP mRNA (PMID 36331819)
- [perfluorooctane sulfonic acid co-treated with Inulin] results in increased expression of SMDT1 mRNA (PMID 36331819)
- [perfluorooctane sulfonic acid co-treated with Cellulose] results in decreased expression of SMG5 mRNA (PMID 36331819)
- [perfluorooctane sulfonic acid co-treated with Cellulose] results in decreased expression of SMG7 mRNA (PMID 36331819)
- [perfluorooctane sulfonic acid co-treated with Cellulose] results in decreased expression of SMG8 mRNA (PMID 36331819)
- [perfluorooctane sulfonic acid co-treated with Pectins] results in decreased expression of SMG9 mRNA (PMID 36331819)
- [perfluorooctane sulfonic acid co-treated with Cellulose] results in decreased expression of SMIM1 mRNA (PMID 36331819)
- [perfluorooctane sulfonic acid co-treated with Cellulose] results in decreased expression of SMIM10L1 mRNA (PMID 36331819)
- [perfluorooctane sulfonic acid co-treated with Inulin] results in decreased expression of SMIM10L1 mRNA (PMID 36331819)
- [perfluorooctane sulfonic acid co-treated with Cellulose] results in increased expression of SMIM12 mRNA (PMID 36331819)
- [perfluorooctane sulfonic acid co-treated with Pectins] results in increased expression of SMIM12 mRNA (PMID 36331819)
- [perfluorooctane sulfonic acid co-treated with Inulin] results in increased expression of SMIM14 mRNA (PMID 36331819)
- [perfluorooctane sulfonic acid co-treated with Cellulose] results in increased expression of SMIM22 mRNA (PMID 36331819)
- [perfluorooctane sulfonic acid co-treated with Inulin] results in increased expression of SMIM22 mRNA (PMID 36331819)
- [perfluorooctane sulfonic acid co-treated with Inulin] results in decreased expression of SMIM40 mRNA (PMID 36331819)
- [perfluorooctane sulfonic acid co-treated with Cellulose] results in increased expression of SMN1 mRNA (PMID 36331819)
- [perfluorooctane sulfonic acid co-treated with Cellulose] results in increased expression of SMO mRNA (PMID 36331819)
- [perfluorooctane sulfonic acid co-treated with Cellulose] results in decreased expression of SMOC1 mRNA (PMID 36331819)
- [perfluorooctane sulfonic acid co-treated with Cellulose] results in increased expression of SMOC2 mRNA (PMID 36331819)
- [perfluorooctane sulfonic acid co-treated with Inulin] results in decreased expression of SMOC2 mRNA (PMID 36331819)
- [perfluorooctane sulfonic acid co-treated with Pectins] results in increased expression of SMOC2 mRNA (PMID 36331819)
- [perfluorooctane sulfonic acid co-treated with Cellulose] results in increased expression of SMOX mRNA (PMID 36331819)
- [perfluorooctane sulfonic acid co-treated with Cellulose] results in increased expression of SMPD2 mRNA (PMID 36331819)
- [perfluorooctane sulfonic acid co-treated with Inulin] results in increased expression of SMPD2 mRNA (PMID 36331819)
- [perfluorooctane sulfonic acid co-treated with Pectins] results in increased expression of SMPD2 mRNA (PMID 36331819)
- [perfluorooctane sulfonic acid co-treated with Cellulose] results in increased expression of SMPD3 mRNA (PMID 36331819)
- [perfluorooctane sulfonic acid co-treated with Pectins] results in increased expression of SMPD3 mRNA (PMID 36331819)
- [perfluorooctane sulfonic acid co-treated with Cellulose] results in increased expression of SMPDL3A mRNA (PMID 36331819)
- [perfluorooctane sulfonic acid co-treated with Inulin] results in increased expression of SMPDL3B mRNA (PMID 36331819)
- [perfluorooctane sulfonic acid co-treated with Cellulose] results in increased expression of SMS mRNA (PMID 36331819)
- [perfluorooctane sulfonic acid co-treated with Inulin] results in decreased expression of SMTN mRNA (PMID 36331819)
- [perfluorooctane sulfonic acid co-treated with Inulin] results in decreased expression of SMTNL2 mRNA (PMID 36331819)
- [perfluorooctane sulfonic acid co-treated with Cellulose] results in decreased expression of SMURF2 mRNA (PMID 36331819)
- [perfluorooctane sulfonic acid co-treated with Cellulose] results in decreased expression of SMYD1 mRNA (PMID 36331819)
- [perfluorooctane sulfonic acid co-treated with Pectins] results in decreased expression of SMYD1 mRNA (PMID 36331819)
- [perfluorooctane sulfonic acid co-treated with Cellulose] results in increased expression of SMYD3 mRNA (PMID 36331819)
- [perfluorooctane sulfonic acid co-treated with Cellulose] results in increased expression of SMYD4 mRNA (PMID 36331819)
- [perfluorooctane sulfonic acid co-treated with Cellulose] results in increased expression of SMYD5 mRNA (PMID 36331819)
- [perfluorooctane sulfonic acid co-treated with Cellulose] results in increased expression of SNAI2 mRNA (PMID 36331819)
- [perfluorooctane sulfonic acid co-treated with Cellulose] results in decreased expression of SNAP47 mRNA (PMID 36331819)
- [perfluorooctane sulfonic acid co-treated with Cellulose] results in increased expression of SNAPC2 mRNA (PMID 36331819)
- [perfluorooctane sulfonic acid co-treated with Cellulose] results in increased expression of SNAPIN mRNA (PMID 36331819)
- [perfluorooctane sulfonic acid co-treated with Pectins] results in increased expression of SNAPIN mRNA (PMID 36331819)
- [perfluorooctane sulfonic acid co-treated with Cellulose] results in decreased expression of SNED1 mRNA (PMID 36331819)
- [perfluorooctane sulfonic acid co-treated with Pectins] results in increased expression of SNHG1 mRNA (PMID 36331819)
- [perfluorooctane sulfonic acid co-treated with Pectins] results in increased expression of SNHG11 mRNA (PMID 36331819)
- [perfluorooctane sulfonic acid co-treated with Cellulose] results in increased expression of SNHG18 mRNA (PMID 36331819)
- [perfluorooctane sulfonic acid co-treated with Inulin] results in decreased expression of SNHG18 mRNA (PMID 36331819)
- [perfluorooctane sulfonic acid co-treated with Pectins] results in increased expression of SNHG18 mRNA (PMID 36331819)
- [perfluorooctane sulfonic acid co-treated with Pectins] results in increased expression of SNHG5 mRNA (PMID 36331819)
- [perfluorooctane sulfonic acid co-treated with Cellulose] results in increased expression of SNHG6 mRNA (PMID 36331819)
- [perfluorooctane sulfonic acid co-treated with Pectins] results in increased expression of SNHG6 mRNA (PMID 36331819)
- [perfluorooctane sulfonic acid co-treated with Pectins] results in increased expression of SNN mRNA (PMID 36331819)
- [Dietary Fats co-treated with perfluorooctane sulfonic acid] results in decreased expression of SNORA73A mRNA (PMID 33483757)
- [Dietary Fats co-treated with perfluorooctane sulfonic acid] results in decreased expression of SNORA73B mRNA (PMID 33483757)
- [perfluorooctane sulfonic acid co-treated with Pectins] results in decreased expression of SNORD104 mRNA (PMID 36331819)
- [Dietary Fats co-treated with perfluorooctane sulfonic acid] results in decreased expression of SNORD73A mRNA (PMID 33483757)
- [perfluorooctane sulfonic acid co-treated with Cellulose] results in decreased expression of SNORD91A mRNA (PMID 36331819)
- [Dietary Fats co-treated with perfluorooctane sulfonic acid] results in decreased expression of SNORD92 mRNA (PMID 33483757)
- [perfluorooctane sulfonic acid co-treated with Cellulose] results in decreased expression of SNRK mRNA (PMID 36331819)
- [perfluorooctane sulfonic acid co-treated with Pectins] results in decreased expression of SNRK mRNA (PMID 36331819)
- [perfluorooctane sulfonic acid co-treated with Cellulose] results in increased expression of SNRNP48 mRNA (PMID 36331819)
- [perfluorooctane sulfonic acid co-treated with Pectins] results in increased expression of SNRNP48 mRNA (PMID 36331819)
- [perfluorooctane sulfonic acid co-treated with Inulin] results in decreased expression of SNRNP70 mRNA (PMID 36331819)
- [perfluorooctane sulfonic acid co-treated with Pectins] results in decreased expression of SNRNP70 mRNA (PMID 36331819)
- [perfluorooctane sulfonic acid co-treated with Cellulose] results in increased expression of SNRPA mRNA (PMID 36331819)
- [perfluorooctane sulfonic acid co-treated with Cellulose] results in increased expression of SNRPD1 mRNA (PMID 36331819)
- [perfluorooctane sulfonic acid co-treated with Cellulose] results in increased expression of SNRPD2 mRNA (PMID 36331819)
- [perfluorooctane sulfonic acid co-treated with Cellulose] results in increased expression of SNRPD3 mRNA (PMID 36331819)
- [perfluorooctane sulfonic acid co-treated with Cellulose] results in increased expression of SNRPN mRNA (PMID 36331819)
- [perfluorooctane sulfonic acid co-treated with Pectins] results in increased expression of SNRPN mRNA (PMID 36331819)
- [perfluorooctane sulfonic acid co-treated with Cellulose] results in increased expression of SNTA1 mRNA (PMID 36331819)
- [perfluorooctane sulfonic acid co-treated with Cellulose] results in decreased expression of SNTB1 mRNA (PMID 36331819)
- [perfluorooctane sulfonic acid co-treated with Inulin] results in decreased expression of SNTB1 mRNA (PMID 36331819)
- [perfluorooctane sulfonic acid co-treated with Cellulose] results in decreased expression of SNTG2 mRNA (PMID 36331819)
- [perfluorooctane sulfonic acid co-treated with Cellulose] results in increased expression of SNU13 mRNA (PMID 36331819)
- [perfluorooctane sulfonic acid co-treated with Inulin] results in increased expression of SNUPN mRNA (PMID 36331819)
- [perfluorooctane sulfonic acid co-treated with Cellulose] results in increased expression of SNX10 mRNA (PMID 36331819)
- [perfluorooctane sulfonic acid co-treated with Inulin] results in increased expression of SNX10 mRNA (PMID 36331819)
- [perfluorooctane sulfonic acid co-treated with Pectins] results in increased expression of SNX10 mRNA (PMID 36331819)
- [perfluorooctane sulfonic acid co-treated with Inulin] results in increased expression of SNX15 mRNA (PMID 36331819)
- [perfluorooctane sulfonic acid co-treated with Cellulose] results in decreased expression of SNX17 mRNA (PMID 36331819)
- [perfluorooctane sulfonic acid co-treated with Inulin] results in decreased expression of SNX18 mRNA (PMID 36331819)
- [perfluorooctane sulfonic acid co-treated with Pectins] results in increased expression of SNX2 mRNA (PMID 36331819)
- [perfluorooctane sulfonic acid co-treated with Inulin] results in decreased expression of SNX24 mRNA (PMID 36331819)
- [perfluorooctane sulfonic acid co-treated with Inulin] results in decreased expression of SNX25 mRNA (PMID 36331819)
- [perfluorooctane sulfonic acid co-treated with Cellulose] results in decreased expression of SNX29 mRNA (PMID 36331819)
- [perfluorooctane sulfonic acid co-treated with Cellulose] results in increased expression of SNX5 mRNA (PMID 36331819)
- [perfluorooctane sulfonic acid co-treated with Pectins] results in increased expression of SNX5 mRNA (PMID 36331819)
- [perfluorooctane sulfonic acid co-treated with Cellulose] results in increased expression of SNX6 mRNA (PMID 36331819)
- [perfluorooctane sulfonic acid co-treated with Pectins] results in increased expression of SNX6 mRNA (PMID 36331819)
- [perfluorooctane sulfonic acid co-treated with Inulin] results in increased expression of SNX7 mRNA (PMID 36331819)
- [perfluorooctane sulfonic acid co-treated with Inulin] results in increased expression of SNX9 mRNA (PMID 36331819)
- [perfluorooctane sulfonic acid co-treated with Pectins] results in increased expression of SNX9 mRNA (PMID 36331819)
- [perfluorooctane sulfonic acid co-treated with Cellulose] results in increased expression of SOAT2 mRNA (PMID 36331819)
- [perfluorooctane sulfonic acid co-treated with Cellulose] results in decreased expression of SOCS2 mRNA (PMID 36331819)
- [perfluorooctane sulfonic acid co-treated with Pectins] results in decreased expression of SOCS2 mRNA (PMID 36331819)
- [perfluorooctane sulfonic acid co-treated with Cellulose] results in decreased expression of SOCS3 mRNA (PMID 36331819)
- [perfluorooctane sulfonic acid co-treated with Cellulose] results in decreased expression of SOCS4 mRNA (PMID 36331819)
- Cannabidiol inhibits the reaction [perfluorooctane sulfonic acid results in decreased expression of and results in decreased activity of SOD1 protein] (PMID 36988283)
- [perfluorooctane sulfonic acid co-treated with Inulin] results in increased expression of SOD1 mRNA (PMID 36331819)
- [perfluorooctane sulfonic acid co-treated with perfluorooctanoic acid co-treated with perfluorohexanesulfonic acid co-treated with perfluorodecanoic acid co-treated with perfluoro-n-heptanoic acid co-treated with perfluoroundecanoic acid co-treated with perfluoro-n-nonanoic acid] results in decreased expression of SOD1 mRNA (PMID 39933620)
